Pathway figure: Insertion of a TRIM-like sequence in MdFLS2-1 promoter is associated with its allele-specific expression in response to Alternaria alternata in apple
Paper: Insertion of a TRIM-like sequence in MdFLS2-1 promoter is associated with its allele-specific expression in response to Alternaria alternata in apple. Zhaolin Liang, et al. Front Plant Sci. 2022;13:1090621. PMC9834810, F8
Text mining of the figure suggests these Homo sapiens genes: NPR1

Caption: Model for the role of a TRIM-like sequence insertion in the MdFLS2-1 promoter region in regulating resistance of apple to Alternaria blotch disease. MdFLS2 allele is involved in the resistance of apple to Alternaria blotch disease via increasing the expression level of genes related to salicylic acid pathway (NPR1, TGA3, and PR1). Insertion of a TRIM-like sequence into the MdFLS2-1 promoter region enhances MdFLS2-1 expression to improve resistance of apple to Alternaria blotch disease. Arrow: activation; Bar: repression.
